WILSON_NMF_CLUSTER_13
Arabidopsis thaliana, PlantGSEA

Induced by pathogen, especially phytophthora infestans. Clusters defined by non-negative matrix factorization by Wilson et al (to be published)

Collection: other

Genes (73):
AT1G75460, TPS-CIN, AT1G64500, LQY1, FBA1, NPQ4, FLS1, ELIP2, LHCB2.3, AT4G23680, cPT4, MLP423, AT5G42760, FBA2, HCF244, GLDP1, HPR, CA1, ELIP1, PnsB3, scpl10, ZKT, AT1G65230, OHP, SBPASE,
SQP1, CT-BMY, AT3G47070, GUN5, AT2G04039, LHCB2.2, GAPA-2, UGT78D1, AT3G61870, GSTF12, F3H, PHT4;1, CLH1, AT5G35970, PHT2;1, GUN4, GER1, CRB, RCA, CHIL, PnsB1, AT3G01060, CGLD27, AOR, AT2G15020,
AT1G77090, GOX2, GLU1, ECS1, AT3G48420, TT4, ENH1, GAPB, AT3G21670, XTH6, POR C, CYP81F4, CaS, FADA, AT3G44450, CSP41A, AT1G62510, NEET, GBSS1, AMT1;2, CYP706A5, CP12-2, PGLP1
